Genome-scale metabolic model of Staphylococcus epidermidis ATCC 12228 (BioModels MODEL2012220002): sep01250
Organism: Staphylococcus epidermidis ATCC 12228
13 reactions and 13 genes.

- Acetyl-CoA + D-Glucosamine 1-phosphate -> N-Acetyl-D-glucosamine 1-phosphate + CoA + H+ in the cytosol. Glucosamine-1-phosphate N-acetyltransferase (EC 2.3.1.157, 2.3.1.4), encoded by NP_765839.1.
- N-Acetyl-D-glucosamine 1-phosphate + H+ + UTP -> Diphosphate + UDP-N-acetyl-D-glucosamine in the cytosol. UDP-N-acetylglucosamine diphosphorylase (EC 2.7.7.23), encoded by NP_765316.1 or NP_765839.1.
- Phosphoenolpyruvate + UDP-N-acetyl-D-glucosamine -> Phosphate + UDP-N-acetyl-3-O-(1-carboxyvinyl)-D-glucosamine in the cytosol. UDP-N-acetylglucosamine 1-carboxyvinyltransferase (EC 2.5.1.7), encoded by NP_765253.1 or NP_765277.1.
- H+ + NADPH + UDP-N-acetyl-3-O-(1-carboxyvinyl)-D-glucosamine -> NADP+ + UDP-N-acetylmuramate in the cytosol. UDP-N-acetylenolpyruvoylglucosamine reductase (EC 1.3.1.98), encoded by NP_764075.1.
- N-Acetyl-D-glucosamine 1-phosphate + H+ + UTP -> UDP-N-acetyl-D-galactosamine + Diphosphate in the cytosol. UDP N acetylglucosamine diphosphorylase (EC 2.7.7.23), encoded by NP_765839.1.
- ATP + D-Glucose -> ADP + D-Glucose 6-phosphate + H+ in the cytosol. Hexokinase (D-glucose:ATP) (EC 2.7.1.1, 2.7.1.2), encoded by NP_764788.1.
- D-Glucose 6-phosphate <-> D-Fructose 6-phosphate in the cytosol. Glucose-6-phosphate isomerase (EC 5.3.1.9), encoded by NP_764213.1.
- D-Fructose 6-phosphate + L-Glutamine -> D-Glucosamine 6-phosphate + L-Glutamate in the cytosol. Glutamine-fructose-6-phosphate transaminase (EC 2.6.1.16), encoded by NP_765306.1.
- D-Glucosamine 1-phosphate <-> D-Glucosamine 6-phosphate in the cytosol. Phosphoglucosamine mutase (EC 5.4.2.10), encoded by NP_765307.1.
- D-Mannose 6-phosphate <-> D-Fructose 6-phosphate in the cytosol. Mannose-6-phosphate isomerase (EC 5.3.1.8), encoded by NP_765298.1 or NP_765784.1.
- D-Glucose 1-phosphate <-> D-Glucose 6-phosphate in the cytosol. Phosphoglucomutase (EC 5.4.2.2, 5.4.2.5, 5.4.2.8), encoded by NP_765307.1.
- ATP + D-Fructose -> ADP + D-Fructose 6-phosphate + H+ in the cytosol. Hexokinase (D-fructose:ATP) (EC 2.7.1.1, 2.7.1.4), encoded by NP_765194.1.
- D-Mannose 1-phosphate <-> D-Mannose 6-phosphate in the cytosol. Phosphomannomutase (EC 5.4.2.8), encoded by NP_765597.1.

Genes: NP_765839.1, NP_765306.1, NP_764788.1, NP_765194.1, NP_765298.1, NP_765784.1, NP_765307.1, NP_764213.1, NP_765597.1, NP_765253.1, NP_765277.1, NP_765316.1, NP_764075.1